Glucose metabolism proteins regulated by Src
Src: coordinating metabolism in cancer. Sara G. Pelaz, et al. Oncogene. 2022;41(45):4917-4928. PMC9630107, F3

Solid ovals represent proteins regulated by Src. Metabolic pathways are highlighted in different colours: blue, glucose transporter; green, glycolysis; orange, anaerobic glycolysis, and pink, the pentose phosphate pathway. References relating to Src regulation of each protein are indicated next to it. The tyrosine residues phosphorylated by Src are indicated together with the corresponding reference. Glycolytic metabolites: G6P glucose-6-phosphate, F6P fructose-6-phosphate, F-1,6-BP fructose-1,6-bisphosphate, F-2,6-BP fructose-2,6-bisphosphate, DHAP dihydroxyacetone phosphate, GA3P Glyceraldehyde-3-phosphate, 1,3-BPG 1,3-bisphosphoglycerate, 3-PG 3-phosphoglycerate, 2-PG 2-phosphoglycerate, PEP phosphoenolpyruvate. Pentose phosphate pathway metabolites: 6-PGL 6-phosphogluconolactone, R5P 5-ribulose-phosphate. Enzymes: HK hexokinase, GPI glucose-6-phosphate isomerase, PFK-1 phosphofructokinase 1, PFKFB3 6-phosphofructo-2-kinase, GAPDH glyceraldehyde 3-phosphate dehydrogenase, PGK phosphoglycerate kinase, PMu phosphoglycerate mutase, ENO enolase, PK pyruvate kinase, LDH lactate dehydrogenase, G6PD glucose-6-phosphate dehydrogenase, 6PGD 6-phosphogluconate dehydrogenase.

Possible Homo sapiens genes, matched automatically to the figure's text: FYN, G6PD, SRC, GPI, F2, GAPDH, HK2, PFKFB3
Possible Mus musculus genes, matched automatically to the figure's text: Fyn, Src, Hk, F2, Gapdh, Hk2, Pfkfb3, pk
